APBB1IP: pathway-derived functional interactions
Reactome functional interaction network. Organism: Homo sapiens.

- APBB1IP is acted on by [catalysis, same complex, shared input] SRC.
- APBB1IP is acted on by [catalysis] PTPN1.
- APBB1IP is acted on by [expression control] NFKB1, STAT3.
- APBB1IP is functionally linked, without direction, to [same complex, shared input] BCAR1, CRK, CSK, FGA, FGB, FGG, FN1, GRB2, ITGA2B, ITGB3, PTK2, RAP1A, RAP1B, SHC1, SOS1, SYK, TLN1, VWF.
- APBB1IP is functionally linked, without direction, to [same complex] VCL.